Probable 4-amino-4-deoxy-L-arabinose-phosphoundecaprenol flippase subunit ArnF (gene ARNF, UniProt Q5PNB0, HMDBP13784); also called L-Ara4N-phosphoundecaprenol flippase subunit ArnF, Undecaprenyl phosphate-aminoarabinose flippase subunit ArnF

Organism: Salmonella enterica subsp. enterica serovar Paratyphi A str. ATCC 9150
Specific function: Translocates 4-amino-4-deoxy-L-arabinose-phosphoundecaprenol (alpha-L-Ara4N-phosphoundecaprenol) from the cytoplasmic to the periplasmic side of the inner membrane.

Pathways
Cationic antimicrobial peptide (CAMP) resistance (map01503); lipopolysaccharide biosynthesis

Associated metabolites
Lipopolysaccharide

Gene Ontology
Biological process: lipopolysaccharide biosynthetic process; lipid A biosynthetic process
Cellular component: integral to plasma membrane
Molecular function: transmembrane transporter activity

References
PMID 15531882